Organism: Mus musculus
Source: CORUM 5.0

Subunits:
Ctbp2
Tulp1

Complex: Ribeye-Tulp1 complex